MNXR119843: very-long-chain 3-oxoacyl-CoA reductase

Reaction: (11Z,14Z)-3-oxoicosa-11,14-dienoyl-CoA (MNXM145819) + H(+) (MNXM1) + NADPH (MNXM738702) = (3R)-hydroxy-(11Z,14Z)-eicosadienoyl-CoA (MNXM145826) + NADP(+) (MNXM5)
Mass and charge balanced.
Compounds:
- (11Z,14Z)-3-oxoicosa-11,14-dienoyl-CoA (MNXM145819; chebi:74012), C41H64N7O18P3S, charge -4, SMILES CCCCC/C=C\C/C=C\CCCCCCCC(=O)CC(=O)SCCNC(=O)CCNC(=O)[C@H](O)C(C)(C)COP(=O)([O-])OP(=O)([O-])OC[C@H]1O[C@@H](N2C=NC3=C2N=CN=C3N)[C@H](O)[C@@H]1OP(=O)([O-])[O-]
- H(+) (MNXM1; mnx:PROTON), H, charge 1, SMILES [H+]
- NADPH (MNXM738702; chebi:57783), C21H26N7O17P3, charge -4, SMILES NC(=O)C1=CN([C@@H]2O[C@H](COP(=O)([O-])OP(=O)([O-])OC[C@H]3O[C@@H](N4C=NC5=C4N=CN=C5N)[C@H](OP(=O)([O-])[O-])[C@@H]3O)[C@@H](O)[C@H]2O)C=CC1
- (3R)-hydroxy-(11Z,14Z)-eicosadienoyl-CoA (MNXM145826; chebi:76408), C41H66N7O18P3S, charge -4, SMILES CCCCC/C=C\C/C=C\CCCCCCC[C@@H](O)CC(=O)SCCNC(=O)CCNC(=O)[C@H](O)C(C)(C)COP(=O)([O-])OP(=O)([O-])OC[C@H]1O[C@@H](N2C=NC3=C2N=CN=C3N)[C@H](O)[C@@H]1OP(=O)([O-])[O-]
- NADP(+) (MNXM5; chebi:58349), C21H25N7O17P3, charge -3, SMILES NC(=O)C1=CC=C[N+]([C@@H]2O[C@H](COP(=O)([O-])OP(=O)([O-])OC[C@H]3O[C@@H](N4C=NC5=C4N=CN=C5N)[C@H](OP(=O)([O-])[O-])[C@@H]3O)[C@@H](O)[C@H]2O)=C1
EC numbers: 1.1.1.330 (very-long-chain 3-oxoacyl-CoA reductase)

The same reaction in each source database:
- MetaCyc RXN-16095: (3R,11Z,14Z)-3-hydroxyicosadienoyl-CoA + NADP+ <= (11Z,14Z)-3-oxoicosadienoyl-CoA + NADPH + H+
- Rhea 39299: (11Z,14Z)-3-oxoicosa-11,14-dienoyl-CoA + NADPH + H(+) = (3R)-hydroxy-(11Z,14Z)-eicosadienoyl-CoA + NADP(+)
- ModelSEED rxn42950: NADP + (3R)-hydroxy-20:2delta11,14 = NADPH + H+ + (11Z,14Z)-3-oxoicosa-11,14-dienoyl-CoA
- VMH RE3162C: h + Nicotinamide adenine dinucleotide phosphate - reduced + 3-oxoeicosa-cis,cis-11,14-dienoyl-CoA => Nicotinamide adenine dinucleotide phosphate + (3S)-hydroxy-eicosa-cis,cis-11,14-dienoyl-CoA
- VMH RE3162R: h + Nicotinamide adenine dinucleotide phosphate - reduced + 3-oxoeicosa-cis,cis-11,14-dienoyl-CoA => Nicotinamide adenine dinucleotide phosphate + (3S)-hydroxy-eicosa-cis,cis-11,14-dienoyl-CoA
